Type: synthetic organic

Targets:
1. Fatty acid amide hydrolase [FAAH] (inhibitor, inhibition, selective; pIC50 7.4; human; PMID 17015445)
2. Fatty acid amide hydrolase-2 [FAAH2] (inhibitor, inhibition, selective; pIC50 7.9-8.4; human; PMID 17015445, 19095868)

Ligand: OL135